Possible Homo sapiens genes, matched automatically to the figure's text: IGF1R, IGF1, RB1, FGF2, PTEN, PDK1, BAD, BAX, GSK3B, MTOR

Caption: Molecular mechanisms of regulating PI3K/Akt signaling pathway by ginsenosides in treating cognitive impairment in the pathological model. (1) Rg5 and Rg1 activate PI3K/AKT pathway by stimulating IGF-1 and FGF2, perhaps eventually reducing Aβ deposition and tau hyperphosphorylation by inhibiting GSK-3β. Moreover, compound K, Rg2, and Rg1 can activate phosphorylation of AKT to reduce the content of GSK-3β. In addition, compound K and Rd directly attenuate GSK-3β to further inhibit Aβ deposition and tau hyperphosphorylation. (2) PI3K can be inhibited by Rg1, PPD, Rb1, and Rg5, further promoting the expression of anti-apoptotic protein Bcl-2, and increased the Bcl-2/Bax ratio to attenuate cell apoptosis. Additionally, Rg2 can directly promote the expression of Bcl-2. (3) Rg1 increases the expression of p-Akt and p-mTOR to inhibit mTOR-medicated autophagy.
Paper: Ginsenoside and Its Therapeutic Potential for Cognitive Impairment. Hui Feng, et al. Biomolecules. 2022 Sep;12(9):1310. PMC9496100, F3
Pathway figure: Ginsenoside and Its Therapeutic Potential for Cognitive Impairment
